Complex: BtuCD complex
Organism: Escherichia coli K-12
Complex Portal accession: CPX-2106
Also called: cobalamin transport complex, core subunit; Vitamin B12 transport complex, core subunit; BtuC-BtuD complex
Assembly: Heterotetramer

Core subunit of the cobalamin transport complex containing the transmembrane homodimer BtuC and the cytoplasmic ATPase homodimer BtuD. Requires the binding of cobalamin (vitamin B12)-bound subunit BtuF to bind to the periplasmic site of the transmembrane subunit in order to transport cobalamin through the periplasmic membrane.

Properties: heterotetramer, consisting of 2 subunits: the homodimeric transmembrane subunit BtuC and the homodimeric, cytoplasmic ATPase subunit BtuD.

Gene Ontology: BtuCD complex (GO:1990193)

Components:
1. btuC (Vitamin B12 import system permease protein BtuC, UniProt P06609), 1 copy
2. btuD (Vitamin B12 import ATP-binding protein BtuD, UniProt P06611), 1 copy

PDB structures: 1l7v
Evidence: physical interaction evidence used in manual assertion (ECO:0000353); intact:EBI-1033441